superpathway of phosphatidylcholine biosynthesis

Source: MetaCyc pathway diagram

Processes:
1. SAM + O-phosphoethanolamine => SAH + N-methylethanolamine phosphate + H+
   catalysed by: phosphoethanolamine N-methyltransferase; P-EAMT
2. N-methylethanolamine phosphate + SAM => H+ + N-dimethylethanolamine phosphate + SAH
   catalysed by: phosphoethanolamine N-methyltransferase; P-EAMT
3. N-dimethylethanolamine phosphate + H+ + CTP => diphosphate + CDP-N-dimethylethanolamine
   catalysed by: N-dimethylphosphoethanolamine cytidylyltransferase
4. CDP-N-dimethylethanolamine + a 1,2-diacyl-sn-glycerol => H+ + CMP + a phosphatidyl-N-dimethylethanolamine
5. H+ + CTP + N-methylethanolamine phosphate => diphosphate + CDP-N-methylethanolamine
   catalysed by: N-methylphosphoethanolamine cytidylyltransferase
6. CDP-N-methylethanolamine + a 1,2-diacyl-sn-glycerol => a phosphatidyl-N-methylethanolamine + H+ + CMP
7. a phosphatidyl-N-methylethanolamine + SAM => a phosphatidyl-N-dimethylethanolamine + SAH + H+
   catalysed by: PLMT (needs or is activated by Ca2+, Mg2+) (inhibited by Hg2+, cholate, SAH, octyl β-D-glucopyranoside, Triton X-100, p-chloromercuriphenylsulfonate); phosphatidyl-N-methylethanolamine N-methyltransferase; phosphatidyl-N-dimethylethanolamine N-methyltransferase [multifunctional]; phosphatidylethanolamine N-methyltransferase [endoplasmic reticulum membrane] (inhibited by SAH [endoplasmic reticulum membrane])
8. SAM + a phosphatidyl-N-dimethylethanolamine => SAH + a phosphatidylcholine + H+
   catalysed by: PLMT; phosphatidylethanolamine N-methyltransferase [endoplasmic reticulum membrane] (inhibited by SAH [endoplasmic reticulum membrane]); phosphatidyl-N-dimethylethanolamine N-methyltransferase; phosphatidyl-N-dimethylethanolamine N-methyltransferase [multifunctional]
9. a phosphatidylcholine + CMP + H+ <=> a 1,2-diacyl-sn-glycerol + CDP-choline
   catalysed by: cholinephosphotransferase 1 (needs or is activated by Mg2+, a phospholipid) (inhibited by decylglucoside, octyl β-D-glucopyranoside, CMP); aminoalcoholphosphotransferase (inhibited by CMP, Ca2+); CDP-choline:1,2-diacylglycerol cholinephosphotransferase; aminoalcoholphosphotransferase (inhibited by Ca2+, CMP); CDP-choline:1,2-diacylglycerol cholinephosphotransferase (inhibited by CDP-choline, CDP-ethanolamine); TDE_0021; hCEPT1 [endoplasmic reticulum membrane]
10. N-dimethylethanolamine phosphate + SAM => SAH + phosphocholine + H+
   catalysed by: phosphoethanolamine N-methyltransferase; P-EAMT
11. choline + ATP => H+ + phosphocholine + ADP
   catalysed by: CTP:phosphocholine cytidylyltransferase/choline kinase; choline kinase (inhibited by N-dimethylethanolamine); choline kinase; LicA; choline kinase (needs or is activated by Mg2+) (inhibited by Cu2+, Hg2+, ADP); CK (needs or is activated by Mg2+) (inhibited by hemicholinium-3)
12. phosphocholine + H+ + CTP => diphosphate + CDP-choline
   catalysed by: cholinephosphate cytidylyltransferase (needs or is activated by (indol-3-yl)acetate); cholinephosphate cytidylyltransferase; CTP:phosphocholine cytidylyltransferase/choline kinase; CCT A; choline-phosphate cytidylyltransferase; LicC (needs or is activated by Mg2+) (inhibited by Ca2+)

Identifier: PWY4FS-5
